A human gene variant entry

[Variations]
* mutations; OmimVar: 159460

[Networks]
* IgSF CAM signaling (nt06546)

[Diseases]
* Hereditary spastic paraplegia (H00266)

Name of this variant: MAG mutation
KEGG variant 4099v1, Homo sapiens
Type: Loss of function
Gene: MAG  myelin-associated glycoprotein isoform a precursor

[References]
* Lossos A et al. Myelin-associated glycoprotein gene mutation causes Pelizaeus-Merzbacher disease-like disorder. Brain 138:2521-36 (2015) doi:10.1093/brain/awv204
